BKCA alpha-Cav2.2 channel complex
Organism: Rattus norvegicus
Source: CORUM 5.0

Subunits:
1. Cacna1b
2. Kcnma1